Reaction: 4-beta-OH-gliclazide [side 1] = 4-beta-OH-gliclazide [side 2]
Mass and charge balanced. Transport between compartments.
Compounds:
- 4-beta-OH-gliclazide (MNXM744447; biggM:4bhglz), C15H21N3O4S, charge 0, SMILES CC1=CC=C(S(=O)(=O)NC(=O)NN2CC3CCCC3C2O)C=C1

The same reaction in each source database:
- BiGG: 4-beta-OH-gliclazide [cytosol] = 4-beta-OH-gliclazide [endoplasmic reticulum]
- BiGG: 4-beta-OH-gliclazide [extracellular] = 4-beta-OH-gliclazide [cytosol]
- BiGG: 4-beta-OH-gliclazide [model boundary] = 4-beta-OH-gliclazide [extracellular]
- VMH: 4-beta-OH-gliclazide [endoplasmic reticulum] => 4-beta-OH-gliclazide [cytosol]
- VMH: 4-beta-OH-gliclazide [cytosol] => 4-beta-OH-gliclazide [extracellular]

Names: Excretion of 4-beta-OH-gliclazide into hepatic vein; Exchange reaction for 4-beta-OH-gliclazide in hepatic vein

Source identifiers: BiGG 4BHGLZitr, BiGG 4BHGLZtev, BiGG EX_4bhglz_e, VMH 4BHGLZitr, VMH 4BHGLZtev
MetaNetX MNXR156380
